Ligand: Trf
Organism: Mus musculus

Receptors in cell-cell communication lists:
Tfrc (Transferrin receptor protein 1): listed by Baccin 2020, CellTalkDB, ConnectomeDB2025, LIANA mouse consensus, NicheNet v1; inferred from the human pair; secreted ligand; curators' verdict: irrelevant; PMID 30034931, 29969719, 31456203, 29388418, 12210842, 15056661, 6268632, 6270680, 16354665
Tfr2 (Transferrin receptor protein 2): listed by Baccin 2020, CellTalkDB, ConnectomeDB2025, LIANA mouse consensus; inferred from the human pair; secreted ligand; curators' verdict: irrelevant; PMID 30034931, 11027676
Ldlr (Low-density lipoprotein receptor): listed by LIANA mouse consensus, NicheNet v1; predicted
Lrp2 (Low-density lipoprotein receptor-related protein 2): listed by LIANA mouse consensus, NicheNet v1; predicted
Adrb2 (Beta-2 adrenergic receptor): listed by LIANA mouse consensus
Avpr2 (Vasopressin V2 receptor): listed by NicheNet v1; predicted
Cd4 (T-cell surface glycoprotein CD4): listed by NicheNet v1; predicted
Egfr (Epidermal growth factor receptor): listed by NicheNet v1; predicted
Fzd4 (Frizzled-4): listed by NicheNet v1; predicted
Hfe (Hereditary hemochromatosis protein homolog): listed by LIANA mouse consensus
Igf2r (Cation-independent mannose-6-phosphate receptor): listed by NicheNet v1; predicted
Il7r (Interleukin-7 receptor subunit alpha): listed by NicheNet v1; predicted
Sdc1 (Syndecan-1): listed by NicheNet v1; predicted
Sdc2 (Syndecan-2): listed by NicheNet v1; predicted